Reaction: NAD+ + R-(+)-1-Phenylethanol <-> NADH + H+ + Acetophenone (SABIO-RK)

Drosophila lebanonensis: alcohol dehydrogenase (EC 1.1.1.1).
  R-(+)-1-Phenylethanol + NAD+ => Acetophenone + NADH + H+; recombinant; pH 9.5, 23.5 °C; kcat/Km(R-(+)-1-Phenylethanol) 1500 M^-1 s^-1, kcat 5.2 s^-1, concentration(NAD+) 0.0005 M, concentration(R-(+)-1-Phenylethanol) 5e-05 to 0.1 M, Km(R-(+)-1-Phenylethanol) 0.0034 M
Lactobacillus brevis: With NAD(+) or NADP(+) as acceptor (EC 1.1.1), radh (Q84EX5). Source: Atomic resolution structures of R-specific alcohol dehydrogenase from Lactobacillus brevis provide the structural bases of its substrate and cosubstrate specificity (PMID 15896805).
  NAD+ + R-(+)-1-Phenylethanol => Acetophenone + NADH + H+
  Acetophenone + H+ + NADH => NAD+ + R-(+)-1-Phenylethanol
  Acetophenone + H+ + NADH => R-(+)-1-Phenylethanol + NAD+
  NAD+ + R-(+)-1-Phenylethanol => Acetophenone + H+ + NADH